Golgb1 (MGI:MGI:1099447)
Organism: Mus musculus
Type: Gene Ontology causal activity model

Other statements:
- Golgb1 (located in Golgi apparatus) [direct assay: PMID 9260927]
- Golgb1 (located in cis-Golgi network (part of fibroblast)) [direct assay: PMID 21795745]